A human network variation map (an asterisk marks a variant)

Members:
  EGF-EGFR-RAS-ERK signaling pathway (N00001): EGF -> EGFR -> GRB2 -> SOS -> RAS -> RAF -> MEK -> ERK -> CCND1
  HBV HBx to RAS-ERK signaling pathway (N00540): X -> SRC -> GRB2 -> SOS -> RAS -> RAF -> MEK -> ERK -> ELK1
  HGF-MET-RAS-ERK signaling pathway (N00216): HGF -> MET -> GRB2 -> SOS -> RAS -> RAF -> MEK -> ERK
  HBV HBx to RAS-ERK signaling pathway (N00541): X -> RAS
  HBV HBx to ERK signaling pathway (N00545): X -> ERK -> AP1 => MMP9
  EGF-EGFR-RAS-JNK signaling pathway (N00542): EGF -> EGFR -> GRB2 -> SOS -> RAS -> MEKK1 -> MKK4 -> JNK
  HBV HBx to JNK signaling pathway (N00543): X -> JNK -> JUN
  Ca2+-PYK2-RAS-ERK signaling pathway (N00538): Ca2+ -> PTK2B -> SRC -> GRB2 -> SOS -> RAS -> RAF -> MEK -> ERK
  HBV HBx to Ca2+-PYK2-RAS-ERK signaling pathway (N00539): X -> VDAC3 -> Ca2+
  EGF-EGFR-PI3K signaling pathway (N00033): EGF -> EGFR -> PI3K -> PIP3 -> AKT -| BAD
  HBV HBx to PI3K signaling pathway (N00267): X -> PI3K
  TGF-beta signaling pathway (N00063): TGFB -> (TGFBR2+TGFBR1) -> (SMAD2,SMAD3) == SMAD4
  HBV HBx to TGF-beta signaling pathway (N00531): X -> TGFB -> (TGFBR2+TGFBR1) -> (SMAD2,SMAD3) == SMAD4
  Cytokine-Jak-STAT signaling pathway (N00053): Cytokine -> Receptor -> JAK -> STAT => PIM1
  HBV HBx to Jak-STAT signaling pathway (N00548): X -> STAT3
  TLR1/2/4-NFKB signaling pathway (N00435): (TLR1,TLR2,TLR4) -> (TIRAP+MYD88) -> (IRAK4+IRAK1) -> (TRAF6+TAK1+TAB2) -> IKK -> NFKBIA -> NFKB => (TNF,IL6,IL12A,IL12B)
  HBV HBe to TLR2/4-NFKB signaling pathway (N00556): C -| TLR2
  HBV HBe to TLR2/4-NFKB signaling pathway (N00557): C -| TIRAP
  HBV HBeAg to TLR2/4-NFKB signaling pathway (N00549): C -| MYD88
  HBV HBeAg to TLR2/4-NFKB signaling pathway (N00550): C -| NFKB
  TLR2/4-MAPK signaling pathway (N00438): (TLR2,TLR4) -> (TIRAP+MYD88) -> (IRAK4+IRAK1) -> (TRAF6+TAK1+TAB2) -> (MEK,MKK3/6,MKK4/7) -> (ERK,p38,JNK) -> AP1
  HBV HBs to TLR2/4-MAPK signaling pathway (N00551): S -| JNK
  TLR4-IRF3/7 signaling pathway (N00553): TLR4 -> TICAM2 -> TICAM1 -> TRAF3 -> (IKBKE+TBK1) -> (IRF3,IRF7) => IFNB1
  HBV HBe to TLR4-IRF3/7 signaling pathway (N00554): C -| TICAM2
  HBV HBe to TLR4-IRF3/7 signaling pathway (N00555): C -| TICAM1
  TLR3-IRF3 signaling pathway (N00149): TLR3 -> TICAM1 -> TRAF3 -> (IKBKE+TBK1) -> IRF3 -> (CREBBP,EP300) => IFNB1
  HBV pol to TLR3-IRF3 signaling pathway (N00552): P -| DDX3X == (IKBKE+TBK1)
  RIG-I-IRF7/3 signaling pathway (N00469): RNA -> RIGI -> MAVS -> TRAF3 -> (TANK+NAP1+SINTBAD) -> (TBK1+IKBKE) -> (IRF7,IRF3) => (IFNA,IFNB1)
  HBV HBx to RIG-I-like receptor signaling pathway (N00268): X -| MAVS
  Type I IFN signaling pathway (N00150): (IFNA,IFNB1) -> (IFNAR1+IFNAR2) -> (JAK1,TYK2) -> (STAT1+STAT2+IRF9) => (IRF7,EIF2AK2)
  HBV pol to IFN signaling pathway (N00558): P -| (STAT1+STAT2)
  CXCL12-CXCR4-PKC-ERK signaling pathaway (N00546): CXCL12 -> CXCR4 -> GNAQ -> (PLCB,PLCG) -> IP3 -> Ca2+ -> PKC -> RAF -> MEK -> ERK
  HBV LHBs to PKC-ERK signaling pathway (N00547): S -> PKC
  MDM2-p21-Cell cycle G1/S (N00536): CDKN2A -| MDM2 -| TP53 => CDKN1A -| (CCNE+CDK2) -> RB1 // E2F
  HBV HBx to cell cycle G1/S (N00537): X -> (CCNE+CDK2) -> RB1 // E2F
  Crosstalk between extrinsic and intrinsic apoptotic pathways (N00146): (FASLG,TNFSF10) -> (FAS,TNFRSF10B) -> FADD -> (CASP8,CASP10) -> BID -> (BAX,BAK1) -> CYCS == APAF1 -> CASP9 -> (CASP3,CASP7)
  HBV HBx to Crosstalk between extrinsic and intrinsic apoptotic pathways (N00534): X -> BAX
  HBV HBx to Crosstalk between extrinsic and intrinsic apoptotic pathways (N00533): X -> BIRC5 -| CASP9
  HBV HBx to Egr-mediated transcription (N00532): X -> (EGR2,EGR3) == EP300 => FASLG
  HBV HBx to p53-mediated transcription (N00535): X -| TP53 => (CDKN1A,BAX,FAS)
  HBV HBx to CREB-mediated transcription (N00544): X -> CREBBP == (CREB+ATF2) => (CXCL8,PCNA)

The map described above: Hepatitis B virus (HBV)
KEGG network variation map nt06162, Homo sapiens
Category: Disease view; Viral infection

Diseases:
  Hepatitis B (H00412)
  Hepatocellular carcinoma (H00048)

Cross-references:
  PATH: hsa05161
  GN: T40004
